Disease: Hereditary stomatocytosis
KEGG disease H00232
Category: Hematologic disease

Hereditary stomatocytosis (HSt) describes a group of hemolytic anemias with mouth-shaped red blood cells which fail to transport monovalent cations, such as sodium and potassium.

Genes
- (OHST) RHAG (Rh associated glycoprotein)
- (DHS1) PIEZO1 (piezo type mechanosensitive ion channel component 1 (Er blood group))
- (DHS2) KCNN4 (potassium calcium-activated channel subfamily N member 4)
- (PSHK2) ABCB6 (ATP binding cassette subfamily B member 6 (LAN blood group))
- (CHC) SLC4A1 (solute carrier family 4 member 1 (Diego blood group))
- (SDCHCN) SLC2A1 (solute carrier family 2 member 1)

Networks
- Efferocytosis (nt06535)

Subgroups
- Dehydrated hereditary stomatocytosis (DHS)
- Overhydrated hereditary stomatocytosis (OHST)
- Familial pseudohyperkalemia (PSHK)
- Cryohydrocytosis (CHC)
- Stomatin-deficient cryohydrocytosis with neurologic defects (SDCHCN)

Classification
- Human diseases in ICD-11 classification > 03 Diseases of the blood or blood-forming organs > Anaemias or other erythrocyte disorders > Haemolytic anaemias > Congenital haemolytic anaemia > 3A10  Hereditary haemolytic anaemia
- Pathway-based classification of diseases > Cellular processes > nt06535  Efferocytosis

Cross-references
- ICD-11: 3A10.Y
- MeSH: D004913

References
- Bruce LJ. Hereditary stomatocytosis and cation leaky red cells--recent developments. Blood Cells Mol Dis 42:216-22 (2009) doi:10.1016/j.bcmd.2009.01.014
- Delaunay J. The hereditary stomatocytoses: genetic disorders of the red cell membrane permeability to monovalent cations. Semin Hematol 41:165-72 (2004) doi:10.1053/j.seminhematol.2004.02.005
- Delaunay J et al. Hereditary dehydrated and overhydrated stomatocytosis: recent advances. Curr Opin Hematol 6:110-4 (1999) doi:10.1097/00062752-199903000-00009
- Andolfo I et al. New insights on hereditary erythrocyte membrane defects. Haematologica 101:1284-1294 (2016) doi:10.3324/haematol.2016.142463
- Bruce LJ et al. The monovalent cation leak in overhydrated stomatocytic red blood cells results from amino acid substitutions in the Rh-associated glycoprotein. Blood 113:1350-7 (2009) PMID:18931342 [OHST]
- Zarychanski R et al. Mutations in the mechanotransduction protein PIEZO1 are associated with hereditary xerocytosis. Blood 120:1908-15 (2012) PMID:22529292 [DHS1]
- Rapetti-Mauss R et al. A mutation in the Gardos channel is associated with hereditary xerocytosis. Blood 126:1273-80 (2015) PMID:26148990 [DHS2]
- Andolfo I et al. Missense mutations in the ABCB6 transporter cause dominant familial pseudohyperkalemia. Am J Hematol 88:66-72 (2013) PMID:23180570 [PSHK2]
- Bruce LJ et al. Monovalent cation leaks in human red cells caused by single amino-acid substitutions in the transport domain of the band 3 chloride-bicarbonate exchanger, AE1. Nat Genet 37:1258-63 (2005) PMID:16227998 [CHC]
- Flatt JF et al. Stomatin-deficient cryohydrocytosis results from mutations in SLC2A1: a novel form of GLUT1 deficiency syndrome. Blood 118:5267-77 (2011) PMID:21791420 [SDCHCN]
